A KEGG ortholog group

Diseases
  Preeclampsia/eclampsia (H02937)

Functional classification
  KEGG Orthology (KO) > Brite Hierarchies > Protein families: genetic information processing > Transcription factors
  Transcription factors > Eukaryotic type > Helix-turn-helix > Stork head/winged helix factors

Name of this ortholog: storkhead-box protein
KEGG ortholog K28389
Symbol: STOX

Genes in model organisms
  Homo sapiens (human): STOX1, STOX2
  Mus musculus (house mouse): Stox1, Stox2
  Drosophila melanogaster (fruit fly): ko
  Caenorhabditis elegans (nematode): ham-1
  Rattus norvegicus (rat): Stox1, Stox2
  Danio rerio (zebrafish): stox2b, stox1, stox2a

References
  van Dijk M et al. Maternal segregation of the Dutch preeclampsia locus at 10q22 with a new member of the winged helix gene family. Nat Genet 37:514-9 (2005) PMID:15806103
  Renz PF et al. Inhibition of FGF and TGF-beta Pathways in hESCs Identify STOX2 as a Novel SMAD2/4 Cofactor. Biology (Basel) 9:biology9120470 (2020) PMID:33339109
